Regulated entity: NHLH2
Type: protein
Organism: Homo sapiens
Identifier: Q02577
Protein name: Helix-loop-helix protein 2

Curated causal relations that act on it:
LMO3 (LIM domain only protein 3) up-regulates the activity of NHLH2 by binding.
  Evidence (PMID 21573214; Homo sapiens): Here we found that LMO3 forms a complex with HEN2 and acts as an upstream mediator for transcription of Mash1 in neuroblastoma.

SIRT1 (NAD-dependent protein deacetylase sirtuin-1) up-regulates the activity of NHLH2 by deacetylation at Lys49 (EEAEGDGkGGSRAAL).
  Evidence (PMID 22169038; Mus musculus, brain): SIRT1 deacetylates the brain-specific helix-loop-helix transcription factor NHLH2 on lysine 49 to increase its activation of the MAO-A promoter

HNRNPU (Heterogeneous nuclear ribonucleoprotein U) stabilizes NHLH2 by post transcriptional regulation (indirect).
  Evidence (PMID 17174306): In the present study, we show that hnRNP-U specifically enhances the expression of tumor necrosis factor alpha mRNA by increasing its stability, possibly through binding to the 3' untranslated region. We also show that hnRNP-U enhances the expression of several other genes as well, including GADD45A, HEXIM1, HOXA2, IER3, NHLH2, and ZFY, by binding to and stabilizing these mRNAs.